A mathematical model

Compartments: rest of body (size 1); heart (size 1); gut (size 1); kidney (size 1); liver (size 1); lung (size 1); spleen (size 1); venous blood (size 1); arterial blood (size 1); plasma (size 1); venous plasma (size 1); arterial plasma (size 1); urine (size 1)

Species
- paracetamol (venous blood) [venous blood]: symbol Ave_apap; initial 0
- paracetamol (gut) [gut]: symbol Agu_apap; initial 0
- paracetamol (heart) [heart]: symbol Ahe_apap; initial 0
- paracetamol (kidney) [kidney]: symbol Aki_apap; initial 0
- paracetamol (liver) [liver]: symbol Ali_apap; initial 0
- paracetamol (lung) [lung]: symbol Alu_apap; initial 0
- paracetamol (spleen) [spleen]: symbol Asp_apap; initial 0
- paracetamol (rest) [rest of body]: symbol Are_apap; initial 0
- paracetamol (arterial blood) [arterial blood]: symbol Aar_apap; initial 0
- paracetamol (urine) [urine]: symbol Aurine_apap; initial 0
- paracetamol glucuronide (venous blood) [venous blood]: symbol Ave_apap_glu; initial 0
- paracetamol glucuronide (gut) [gut]: symbol Agu_apap_glu; initial 0
- paracetamol glucuronide (heart) [heart]: symbol Ahe_apap_glu; initial 0
- paracetamol glucuronide (kidney) [kidney]: symbol Aki_apap_glu; initial 0
- paracetamol glucuronide (liver) [liver]: symbol Ali_apap_glu; initial 0
- paracetamol glucuronide (lung) [lung]: symbol Alu_apap_glu; initial 0
- paracetamol glucuronide (spleen) [spleen]: symbol Asp_apap_glu; initial 0
- paracetamol glucuronide (rest) [rest of body]: symbol Are_apap_glu; initial 0
- paracetamol glucuronide (arterial blood) [arterial blood]: symbol Aar_apap_glu; initial 0
- paracetamol glucuronide (urine) [urine]: symbol Aurine_apap_glu; initial 0
- paracetamol sulphate (venous blood) [venous blood]: symbol Ave_apap_sul; initial 0
- paracetamol sulphate (gut) [gut]: symbol Agu_apap_sul; initial 0
- paracetamol sulphate (heart) [heart]: symbol Ahe_apap_sul; initial 0
- paracetamol sulphate (kidney) [kidney]: symbol Aki_apap_sul; initial 0
- paracetamol sulphate (liver) [liver]: symbol Ali_apap_sul; initial 0
- paracetamol sulphate (lung) [lung]: symbol Alu_apap_sul; initial 0
- paracetamol sulphate (spleen) [spleen]: symbol Asp_apap_sul; initial 0
- paracetamol sulphate (rest) [rest of body]: symbol Are_apap_sul; initial 0
- paracetamol sulphate (arterial blood) [arterial blood]: symbol Aar_apap_sul; initial 0
- paracetamol sulphate (urine) [urine]: symbol Aurine_apap_sul; initial 0
- paracetamol cysteine (venous blood) [venous blood]: symbol Ave_apap_cys; initial 0
- paracetamol cysteine (gut) [gut]: symbol Agu_apap_cys; initial 0
- paracetamol cysteine (heart) [heart]: symbol Ahe_apap_cys; initial 0
- paracetamol cysteine (kidney) [kidney]: symbol Aki_apap_cys; initial 0
- paracetamol cysteine (liver) [liver]: symbol Ali_apap_cys; initial 0
- paracetamol cysteine (lung) [lung]: symbol Alu_apap_cys; initial 0
- paracetamol cysteine (spleen) [spleen]: symbol Asp_apap_cys; initial 0
- paracetamol cysteine (rest) [rest of body]: symbol Are_apap_cys; initial 0
- paracetamol cysteine (arterial blood) [arterial blood]: symbol Aar_apap_cys; initial 0
- paracetamol cysteine (urine) [urine]: symbol Aurine_apap_cys; initial 0
- N-acetylcysteine (NAC) (venous blood) [venous blood]: symbol Ave_nac; initial 0
- N-acetylcysteine (NAC) (gut) [gut]: symbol Agu_nac; initial 0
- N-acetylcysteine (NAC) (heart) [heart]: symbol Ahe_nac; initial 0
- N-acetylcysteine (NAC) (kidney) [kidney]: symbol Aki_nac; initial 0
- N-acetylcysteine (NAC) (liver) [liver]: symbol Ali_nac; initial 0
- N-acetylcysteine (NAC) (lung) [lung]: symbol Alu_nac; initial 0
- N-acetylcysteine (NAC) (spleen) [spleen]: symbol Asp_nac; initial 0
- N-acetylcysteine (NAC) (rest) [rest of body]: symbol Are_nac; initial 0
- N-acetylcysteine (NAC) (arterial blood) [arterial blood]: symbol Aar_nac; initial 0
- N-acetylcysteine (NAC) (urine) [urine]: symbol Aurine_nac; initial 0

Reactions
1. injection paracetamol: (nothing) => paracetamol (venous blood) [venous blood]
   rate = Ki_apap * DIV_apap / Mr_apap
2. absorption paracetamol: (nothing) => paracetamol (gut) [gut]
   rate = Ka_apap * D_apap * F_apap / Mr_apap
3. clearance paracetamol (kidney): paracetamol (kidney) [kidney] => paracetamol (urine) [urine]
   rate = CLrenal_apap * Cki_free_apap
4. inflow lung paracetamol: paracetamol (venous blood) [venous blood] => paracetamol (lung) [lung]
   rate = Qlu * Cve_apap
5. outflow lung paracetamol: paracetamol (lung) [lung] => paracetamol (arterial blood) [arterial blood]
   rate = Qlu * Clu_apap / Kplu_apap * BP_apap
6. inflow rest paracetamol: paracetamol (arterial blood) [arterial blood] => paracetamol (rest) [rest of body]
   rate = Qre * Car_apap
7. outflow lung paracetamol: paracetamol (rest) [rest of body] => paracetamol (venous blood) [venous blood]
   rate = Qre * Cre_apap / Kpre_apap * BP_apap
8. inflow heart paracetamol: paracetamol (arterial blood) [arterial blood] => paracetamol (heart) [heart]
   rate = Qhe * Car_apap
9. outflow heart paracetamol: paracetamol (heart) [heart] => paracetamol (venous blood) [venous blood]
   rate = Qhe * Che_apap / Kphe_apap * BP_apap
10. inflow kidney paracetamol: paracetamol (arterial blood) [arterial blood] => paracetamol (kidney) [kidney]
   rate = Qki * Car_apap
11. outflow kidney paracetamol: paracetamol (kidney) [kidney] => paracetamol (venous blood) [venous blood]
   rate = Qki * Cki_apap / Kpki_apap * BP_apap
12. inflow gut paracetamol: paracetamol (arterial blood) [arterial blood] => paracetamol (gut) [gut]
   rate = Qgu * Car_apap
13. outflow gut paracetamol: paracetamol (gut) [gut] => paracetamol (liver) [liver]
   rate = Qgu * Cgu_apap / Kpgu_apap * BP_apap
14. inflow spleen paracetamol: paracetamol (arterial blood) [arterial blood] => paracetamol (spleen) [spleen]
   rate = Qsp * Car_apap
15. outflow spleen paracetamol: paracetamol (spleen) [spleen] => paracetamol (liver) [liver]
   rate = Qsp * Csp_apap / Kpsp_apap * BP_apap
16. inflow liver paracetamol: paracetamol (arterial blood) [arterial blood] => paracetamol (liver) [liver]
   rate = Qha * Car_apap
17. outflow liver paracetamol: paracetamol (liver) [liver] => paracetamol (venous blood) [venous blood]
   rate = Qh * Cli_apap / Kpli_apap * BP_apap
18. injection paracetamol glucuronide: (nothing) => paracetamol glucuronide (venous blood) [venous blood]
   rate = Ki_apap_glu * DIV_apap_glu / Mr_apap_glu
19. absorption paracetamol glucuronide: (nothing) => paracetamol glucuronide (gut) [gut]
   rate = Ka_apap_glu * D_apap_glu * F_apap_glu / Mr_apap_glu
20. clearance paracetamol glucuronide (kidney): paracetamol glucuronide (kidney) [kidney] => paracetamol glucuronide (urine) [urine]
   rate = CLrenal_apap_glu * Cki_free_apap_glu
21. inflow lung paracetamol glucuronide: paracetamol glucuronide (venous blood) [venous blood] => paracetamol glucuronide (lung) [lung]
   rate = Qlu * Cve_apap_glu
22. outflow lung paracetamol glucuronide: paracetamol glucuronide (lung) [lung] => paracetamol glucuronide (arterial blood) [arterial blood]
   rate = Qlu * Clu_apap_glu / Kplu_apap_glu * BP_apap_glu
23. inflow rest paracetamol glucuronide: paracetamol glucuronide (arterial blood) [arterial blood] => paracetamol glucuronide (rest) [rest of body]
   rate = Qre * Car_apap_glu
24. outflow lung paracetamol glucuronide: paracetamol glucuronide (rest) [rest of body] => paracetamol glucuronide (venous blood) [venous blood]
   rate = Qre * Cre_apap_glu / Kpre_apap_glu * BP_apap_glu
25. inflow heart paracetamol glucuronide: paracetamol glucuronide (arterial blood) [arterial blood] => paracetamol glucuronide (heart) [heart]
   rate = Qhe * Car_apap_glu
26. outflow heart paracetamol glucuronide: paracetamol glucuronide (heart) [heart] => paracetamol glucuronide (venous blood) [venous blood]
   rate = Qhe * Che_apap_glu / Kphe_apap_glu * BP_apap_glu
27. inflow kidney paracetamol glucuronide: paracetamol glucuronide (arterial blood) [arterial blood] => paracetamol glucuronide (kidney) [kidney]
   rate = Qki * Car_apap_glu
28. outflow kidney paracetamol glucuronide: paracetamol glucuronide (kidney) [kidney] => paracetamol glucuronide (venous blood) [venous blood]
   rate = Qki * Cki_apap_glu / Kpki_apap_glu * BP_apap_glu
29. inflow gut paracetamol glucuronide: paracetamol glucuronide (arterial blood) [arterial blood] => paracetamol glucuronide (gut) [gut]
   rate = Qgu * Car_apap_glu
30. outflow gut paracetamol glucuronide: paracetamol glucuronide (gut) [gut] => paracetamol glucuronide (liver) [liver]
   rate = Qgu * Cgu_apap_glu / Kpgu_apap_glu * BP_apap_glu
31. inflow spleen paracetamol glucuronide: paracetamol glucuronide (arterial blood) [arterial blood] => paracetamol glucuronide (spleen) [spleen]
   rate = Qsp * Car_apap_glu
32. outflow spleen paracetamol glucuronide: paracetamol glucuronide (spleen) [spleen] => paracetamol glucuronide (liver) [liver]
   rate = Qsp * Csp_apap_glu / Kpsp_apap_glu * BP_apap_glu
33. inflow liver paracetamol glucuronide: paracetamol glucuronide (arterial blood) [arterial blood] => paracetamol glucuronide (liver) [liver]
   rate = Qha * Car_apap_glu
34. outflow liver paracetamol glucuronide: paracetamol glucuronide (liver) [liver] => paracetamol glucuronide (venous blood) [venous blood]
   rate = Qh * Cli_apap_glu / Kpli_apap_glu * BP_apap_glu
35. injection paracetamol sulphate: (nothing) => paracetamol sulphate (venous blood) [venous blood]
   rate = Ki_apap_sul * DIV_apap_sul / Mr_apap_sul
36. absorption paracetamol sulphate: (nothing) => paracetamol sulphate (gut) [gut]
   rate = Ka_apap_sul * D_apap_sul * F_apap_sul / Mr_apap_sul
37. clearance paracetamol sulphate (kidney): paracetamol sulphate (kidney) [kidney] => paracetamol sulphate (urine) [urine]
   rate = CLrenal_apap_sul * Cki_free_apap_sul
38. inflow lung paracetamol sulphate: paracetamol sulphate (venous blood) [venous blood] => paracetamol sulphate (lung) [lung]
   rate = Qlu * Cve_apap_sul
39. outflow lung paracetamol sulphate: paracetamol sulphate (lung) [lung] => paracetamol sulphate (arterial blood) [arterial blood]
   rate = Qlu * Clu_apap_sul / Kplu_apap_sul * BP_apap_sul
40. inflow rest paracetamol sulphate: paracetamol sulphate (arterial blood) [arterial blood] => paracetamol sulphate (rest) [rest of body]
   rate = Qre * Car_apap_sul
41. outflow lung paracetamol sulphate: paracetamol sulphate (rest) [rest of body] => paracetamol sulphate (venous blood) [venous blood]
   rate = Qre * Cre_apap_sul / Kpre_apap_sul * BP_apap_sul
42. inflow heart paracetamol sulphate: paracetamol sulphate (arterial blood) [arterial blood] => paracetamol sulphate (heart) [heart]
   rate = Qhe * Car_apap_sul
43. outflow heart paracetamol sulphate: paracetamol sulphate (heart) [heart] => paracetamol sulphate (venous blood) [venous blood]
   rate = Qhe * Che_apap_sul / Kphe_apap_sul * BP_apap_sul
44. inflow kidney paracetamol sulphate: paracetamol sulphate (arterial blood) [arterial blood] => paracetamol sulphate (kidney) [kidney]
   rate = Qki * Car_apap_sul
45. outflow kidney paracetamol sulphate: paracetamol sulphate (kidney) [kidney] => paracetamol sulphate (venous blood) [venous blood]
   rate = Qki * Cki_apap_sul / Kpki_apap_sul * BP_apap_sul
46. inflow gut paracetamol sulphate: paracetamol sulphate (arterial blood) [arterial blood] => paracetamol sulphate (gut) [gut]
   rate = Qgu * Car_apap_sul
47. outflow gut paracetamol sulphate: paracetamol sulphate (gut) [gut] => paracetamol sulphate (liver) [liver]
   rate = Qgu * Cgu_apap_sul / Kpgu_apap_sul * BP_apap_sul
48. inflow spleen paracetamol sulphate: paracetamol sulphate (arterial blood) [arterial blood] => paracetamol sulphate (spleen) [spleen]
   rate = Qsp * Car_apap_sul
49. outflow spleen paracetamol sulphate: paracetamol sulphate (spleen) [spleen] => paracetamol sulphate (liver) [liver]
   rate = Qsp * Csp_apap_sul / Kpsp_apap_sul * BP_apap_sul
50. inflow liver paracetamol sulphate: paracetamol sulphate (arterial blood) [arterial blood] => paracetamol sulphate (liver) [liver]
   rate = Qha * Car_apap_sul
51. outflow liver paracetamol sulphate: paracetamol sulphate (liver) [liver] => paracetamol sulphate (venous blood) [venous blood]
   rate = Qh * Cli_apap_sul / Kpli_apap_sul * BP_apap_sul
52. injection paracetamol cysteine: (nothing) => paracetamol cysteine (venous blood) [venous blood]
   rate = Ki_apap_cys * DIV_apap_cys / Mr_apap_cys
53. absorption paracetamol cysteine: (nothing) => paracetamol cysteine (gut) [gut]
   rate = Ka_apap_cys * D_apap_cys * F_apap_cys / Mr_apap_cys
54. clearance paracetamol cysteine (kidney): paracetamol cysteine (kidney) [kidney] => paracetamol cysteine (urine) [urine]
   rate = CLrenal_apap_cys * Cki_free_apap_cys
55. inflow lung paracetamol cysteine: paracetamol cysteine (venous blood) [venous blood] => paracetamol cysteine (lung) [lung]
   rate = Qlu * Cve_apap_cys
56. outflow lung paracetamol cysteine: paracetamol cysteine (lung) [lung] => paracetamol cysteine (arterial blood) [arterial blood]
   rate = Qlu * Clu_apap_cys / Kplu_apap_cys * BP_apap_cys
57. inflow rest paracetamol cysteine: paracetamol cysteine (arterial blood) [arterial blood] => paracetamol cysteine (rest) [rest of body]
   rate = Qre * Car_apap_cys
58. outflow lung paracetamol cysteine: paracetamol cysteine (rest) [rest of body] => paracetamol cysteine (venous blood) [venous blood]
   rate = Qre * Cre_apap_cys / Kpre_apap_cys * BP_apap_cys
59. inflow heart paracetamol cysteine: paracetamol cysteine (arterial blood) [arterial blood] => paracetamol cysteine (heart) [heart]
   rate = Qhe * Car_apap_cys
60. outflow heart paracetamol cysteine: paracetamol cysteine (heart) [heart] => paracetamol cysteine (venous blood) [venous blood]
   rate = Qhe * Che_apap_cys / Kphe_apap_cys * BP_apap_cys
61. inflow kidney paracetamol cysteine: paracetamol cysteine (arterial blood) [arterial blood] => paracetamol cysteine (kidney) [kidney]
   rate = Qki * Car_apap_cys
62. outflow kidney paracetamol cysteine: paracetamol cysteine (kidney) [kidney] => paracetamol cysteine (venous blood) [venous blood]
   rate = Qki * Cki_apap_cys / Kpki_apap_cys * BP_apap_cys
63. inflow gut paracetamol cysteine: paracetamol cysteine (arterial blood) [arterial blood] => paracetamol cysteine (gut) [gut]
   rate = Qgu * Car_apap_cys
64. outflow gut paracetamol cysteine: paracetamol cysteine (gut) [gut] => paracetamol cysteine (liver) [liver]
   rate = Qgu * Cgu_apap_cys / Kpgu_apap_cys * BP_apap_cys
65. inflow spleen paracetamol cysteine: paracetamol cysteine (arterial blood) [arterial blood] => paracetamol cysteine (spleen) [spleen]
   rate = Qsp * Car_apap_cys
66. outflow spleen paracetamol cysteine: paracetamol cysteine (spleen) [spleen] => paracetamol cysteine (liver) [liver]
   rate = Qsp * Csp_apap_cys / Kpsp_apap_cys * BP_apap_cys
67. inflow liver paracetamol cysteine: paracetamol cysteine (arterial blood) [arterial blood] => paracetamol cysteine (liver) [liver]
   rate = Qha * Car_apap_cys
68. outflow liver paracetamol cysteine: paracetamol cysteine (liver) [liver] => paracetamol cysteine (venous blood) [venous blood]
   rate = Qh * Cli_apap_cys / Kpli_apap_cys * BP_apap_cys
69. injection N-acetylcysteine (NAC): (nothing) => N-acetylcysteine (NAC) (venous blood) [venous blood]
   rate = Ki_nac * DIV_nac / Mr_nac
70. absorption N-acetylcysteine (NAC): (nothing) => N-acetylcysteine (NAC) (gut) [gut]
   rate = Ka_nac * D_nac * F_nac / Mr_nac
71. clearance N-acetylcysteine (NAC) (kidney): N-acetylcysteine (NAC) (kidney) [kidney] => N-acetylcysteine (NAC) (urine) [urine]
   rate = CLrenal_nac * Cki_free_nac
72. inflow lung N-acetylcysteine (NAC): N-acetylcysteine (NAC) (venous blood) [venous blood] => N-acetylcysteine (NAC) (lung) [lung]
   rate = Qlu * Cve_nac
73. outflow lung N-acetylcysteine (NAC): N-acetylcysteine (NAC) (lung) [lung] => N-acetylcysteine (NAC) (arterial blood) [arterial blood]
   rate = Qlu * Clu_nac / Kplu_nac * BP_nac
74. inflow rest N-acetylcysteine (NAC): N-acetylcysteine (NAC) (arterial blood) [arterial blood] => N-acetylcysteine (NAC) (rest) [rest of body]
   rate = Qre * Car_nac
75. outflow lung N-acetylcysteine (NAC): N-acetylcysteine (NAC) (rest) [rest of body] => N-acetylcysteine (NAC) (venous blood) [venous blood]
   rate = Qre * Cre_nac / Kpre_nac * BP_nac
76. inflow heart N-acetylcysteine (NAC): N-acetylcysteine (NAC) (arterial blood) [arterial blood] => N-acetylcysteine (NAC) (heart) [heart]
   rate = Qhe * Car_nac

This is apap_body_3 (SBML model, repository matthiaskoenig/sbmlutils).



PKPD model for clearance of paracetamol.
Description
This model is a physiologically based pharmacokinetic/pharmacodynamics model (PKPD) encoded in SBML format.
The model describes the distribution of the substances in the systemic circulation and the respective hepatic and renal clearance.
The content of this model has been carefully created in a manual research effort.
This file has been created by Matthias Koenig.
Copyright © 2019 Matthias Koenig.
Redistribution and use of any part of this model, with or without modification, are permitted provided that the following conditions are met:
Redistributions of this SBML file must retain the above copyright notice, this list of conditions and the following disclaimer.
Redistributions in a different form must reproduce the above copyright notice, this list of conditions and the following disclaimer in the documentation and/or other materials provided with the distribution. (part 1 of 2)